Riboflavin biosynthesis in Neisseria meningitidis serogroup C / serotype 2a (strain ATCC 700532 / DSM 15464 / FAM18)

Class: Cofactor biosynthesis

Sub-pathway: 5-amino-6-(D-ribitylamino)uracil from GTP
Step 1 of 4: GTP cyclohydrolase-2, gene ribA (NMC1155), UniProt A1KU62, EC 3.5.4.25
  GTP + 4 H2O = 2,5-diamino-6-hydroxy-4-(5-phosphoribosylamino)-pyrimidine + formate + 2 phosphate + 3 H(+) [RHEA:23704]
  Cofactors: Zn(2+)
  Evidence for the pathway: by sequence model

Sub-pathway: riboflavin from 2-hydroxy-3-oxobutyl phosphate and 5-amino-6-(D-ribitylamino)uracil
Step 1 of 2: 6,7-dimethyl-8-ribityllumazine synthase, gene ribH (NMC0635), UniProt A1KSU7, EC 2.5.1.78
  (2S)-2-hydroxy-3-oxobutyl phosphate + 5-amino-6-(D-ribitylamino)uracil = 6,7-dimethyl-8-(1-D-ribityl)lumazine + phosphate + 2 H2O + H(+) [RHEA:26152]
  Function: Catalyzes the formation of 6,7-dimethyl-8-ribityllumazine by condensation of 5-amino-6-(D-ribitylamino)uracil with 3,4-dihydroxy-2-butanone 4-phosphate. This is the penultimate step in the biosynthesis of riboflavin.
  Evidence for the pathway: by sequence model
